Pathway figure: Biosynthetic pathways of flavonoids in plants
Paper: Flavonoids as key players in cold tolerance: molecular insights and applications in horticultural crops. Jiaxin Li, et al. Hortic Res. 2025 Apr;12(4). PMC11894532, F1
Automatic matches of the figure's words to Homo sapiens gene names (unchecked): KRT5, PAM, LRIT1, SHCBP1, LYST

Caption: Biosynthetic pathways of flavonoids in plants. The diagram delineates the sequential enzymatic steps converting phenylalanine into key flavonoid compounds: isoflavones, flavones, flavonols, and anthocyanins. Beginning with the transformation of phenylalanine into cinnamic acid via phenylalanine ammonia-lyase (PAL), the pathway proceeds through cinnamate 4-hydroxylase (C4H) and 4-coumarate-CoA ligase (4CL) to produce 3-Malonyl-CoA and 4-Coumaroyl-CoA. Chalcone synthase (CHS) then catalyzes the formation of chalcones, which are isomerized by chalcone isomerase (CHI) to produce flavanones. Flavanones are diversified into different flavonoid classes: isoflavones via isoflavone synthase (IFS), flavones via flavone synthase (FNS), and further conversion into dihydroflavonols by flavanone 3-hydroxylase (F3H). Dihydroflavonols are converted to leucoanthocyanidins by dihydroflavonol 4-reductase (DFR), which are subsequently transformed into anthocyanidins by anthocyanidin synthase (ANS) and stabilized into anthocyanins by UDP-glucose: flavonoid 3-O-glucosyltransferase (UFGT). Alternatively, dihydroflavonols can be converted to flavonols by flavonol synthase (FLS). This pathway highlights the metabolic intricacies and enzymatic specificity required for flavonoid biosynthesis, crucial for plant coloration, UV protection, and interactions with pollinators. PPP, phenylpropanoid pathway; EBGs, flavonoid early biosynthetic genes; LBGs, flavonoid late biosynthetic genes
